Pathway figure: MSC-Exos from mesenchymal stem cells regulate multiple inflammatory pathways
Paper: Research progress on mesenchymal stem cell-derived exosomes in the treatment of osteoporosis induced by knee osteoarthritis (Review). Hai-Yan Xue, et al. Int J Mol Med. 2025 Oct;56(4). PMC12339181, F5
Automatic matches of the figure's words to Homo sapiens gene names (unchecked): HIF1A-AS2, TAB2, TLR4, STAT3, MYD88, SOCS3, JAK2

Caption: MSC-Exos from mesenchymal stem cells regulate multiple inflammatory pathways. MSC-Exos ameliorate osteoporosis and osteoarthritis by regulating the following pathways: miR-23b-3p/TAB2/NF-κB, lncRNA HIF1A-AS2/HIF-1α/VEGF, miR-140-3p/TLR4/MyD88/NF-κB, miR-410-3p/STAT3, circRNA_0005567/miR-203/SOCS3, and miR-181a/IKKβ/NF-κB. MSC-Exos, mesenchymal stem cell-derived exosomes; TAB2, TGF-β-activated kinase 1 binding protein 2; NF-κB, nuclear factor kappa B; HIF-1α, hypoxia-inducible factor 1-alpha; VEGF, vascular endothelial growth factor; TLR4, Toll-like receptor 4; MyD88, myeloid differentiation primary response 88; STAT3, signal transducer and activator of transcription 3; SOCS3, suppressor of cytokine signaling 3; IKKβ, IκB kinase beta; MMP-13, matrix metalloproteinase-13; JAK2, Janus kinase 2; miRNAs, microRNAs; lncRNAs, long non-coding RNAs; circRNAs, circular RNAs. The arrows indicate the direction of change: ↑, increased expression/activity; ↓, decreased expression/inhibition
